Bordbar2011_TissueSpecific-Adipocyte_MetabolicNetwork (BioModels MODEL1111070000): Fatty Acid Synthesis
Organism: Homo sapiens
19 reactions and 15 genes.

1. choline phosphate cytididyltransferase, EC 2.7.7.15
   Choline phosphate + CTP + H+ => CDPcholine + Diphosphate  (cytoplasm)
   Genes: NM_004845.3 or NM_005017.2

2. Oleoyl-CoA desaturase (C18:2CoA, n6 -> C18:3CoA, n6)
   H+ + NADPH + O2 + octadecadienoyl-CoA (C18:2CoA, n-6) => 2 H2O + NADP+ + octadecatrienoyl-CoA (C18:3CoA, n-6)  (cytoplasm)
   Genes: NM_004265.2 or NM_021727.3

3. fatty-acyl-CoA elongation (n-C20:3CoA, n6)
   5 H+ + Malonyl-CoA + 4 NADPH + O2 + octadecatrienoyl-CoA (C18:3CoA, n-6) => CO2 + CoA + eicosatrienoyl-CoA (C20:3CoA, n-6) + 3 H2O + 4 NADP+  (cytoplasm)

4. fatty acyl-CoA desaturase (C20:3CoA, n6 -> C20:4CoA, n6)
   eicosatrienoyl-CoA (C20:3CoA, n-6) + H+ + NADH + O2 => eicosatetraenoyl-CoA (C20:4CoA, n-6) + 2 H2O + NAD+  (cytoplasm)
   Genes: NM_013402.3

5. fatty-acid--CoA ligase (eicosatetraenoate, C20:4 n-6)
   ATP + CoA + eicosatetraenoate (C20:4, n-6) <=> AMP + eicosatetraenoyl-CoA (C20:4CoA, n-6) + Diphosphate  (cytoplasm)
   Genes: NM_001995.2 or NM_004457.3 or NM_001009185.1 or NM_016234.3 or NM_203372.1 or NM_203379.1 or NM_203380.1 or NM_015256.2 or NM_004458.1 or NM_022977.1

6. fatty-acyl-CoA elongation (C22:4CoA, n6)
   eicosatetraenoyl-CoA (C20:4CoA, n-6) + 5 H+ + Malonyl-CoA + 4 NADPH + O2 => CO2 + CoA + 3 H2O + 4 NADP+ + ocosatetraenoyl-CoA (C22:4CoA, n-6)  (cytoplasm)

7. fatty-acid--CoA ligase (ocosatetraenoate, C22:4 n-6)
   ATP + CoA + ocosatetraenoate (C22:4, n-6) <=> AMP + ocosatetraenoyl-CoA (C22:4CoA, n-6) + Diphosphate  (cytoplasm)
   Genes: NM_001995.2 or NM_004457.3 or NM_203379.1 or NM_001009185.1 or NM_203372.1 or NM_004458.1 or NM_022977.1 or NM_203380.1 or NM_016234.3 or NM_015256.2

8. fatty-acid--CoA ligase (eicosatrienoate, C20:3 n-6), hepatocyte
   ATP + CoA + eicosatrienoate (C20:3, n-6) <=> AMP + eicosatrienoyl-CoA (C20:3CoA, n-6) + Diphosphate  (cytoplasm)
   Genes: NM_001995.2 or NM_203372.1 or NM_203380.1 or NM_004457.3 or NM_004458.1 or NM_022977.1 or NM_203379.1 or NM_001009185.1 or NM_015256.2 or NM_016234.3

9. stearoyl-CoA desaturase (n-C20:0CoA -> C20:1CoA, n-9)
   Eicosanoyl-CoA (n-C20:0CoA) + H+ + NADPH + O2 => eicosenoyl-CoA (C20:1CoA, n-9) + 2 H2O + NADP+  (cytoplasm)

10. fatty-acid--CoA ligase (heptadecanoate, C15:0)
   ATP + CoA + pentadecanoate (C15:0) <=> AMP + pentadecanoyl-CoA (C15:0CoA) + Diphosphate  (cytoplasm)
   Genes: NM_001995.2 or NM_203372.1 or NM_203379.1 or NM_015256.2 or NM_004457.3 or NM_004458.1 or NM_022977.1 or NM_203380.1 or NM_016234.3 or NM_001009185.1

11. fatty-acid--CoA ligase (octadecadienoate, C18:3 n-3), hepatocyte
   ATP + CoA + octadecatrienoate (C18:3, n-3) <=> AMP + octadecatrienoyl-CoA (C18:3CoA, n-3) + Diphosphate  (cytoplasm)
   Genes: NM_001995.2 or NM_004457.3 or NM_203372.1 or NM_203379.1 or NM_001009185.1 or NM_004458.1 or NM_022977.1 or NM_203380.1 or NM_016234.3 or NM_015256.2

12. stearoyl-CoA desaturase (C18:3CoA, n3 -> C18:4CoA, n3)
   H+ + NADPH + O2 + octadecatrienoyl-CoA (C18:3CoA, n-3) => 2 H2O + NADP+ + stearidonyl coenzyme A (C18:4CoA, n-3)  (cytoplasm)
   Genes: NM_004265.2 or NM_021727.3

13. fatty-acyl-CoA elongation (C20:4CoA, n3)
   5 H+ + Malonyl-CoA + 4 NADPH + O2 + stearidonyl coenzyme A (C18:4CoA, n-3) => CO2 + CoA + eicosatetraenoyl-CoA (C20:4CoA, n-3) + 3 H2O + 4 NADP+  (cytoplasm)

14. fatty acyl-CoA desaturase (C20:4CoA, n3 -> C20:5CoA, n3)
   eicosatetraenoyl-CoA (C20:4CoA, n-3) + H+ + NADH + O2 => eicosapentaenoyl-CoA (C20:5CoA, n-3) + 2 H2O + NAD+  (cytoplasm)
   Genes: NM_013402.3

15. fatty-acyl-CoA elongation (C22:5CoA, n3)
   eicosapentaenoyl-CoA (C20:5CoA, n-3) + 5 H+ + Malonyl-CoA + 4 NADPH + O2 => CO2 + CoA + docosapentaenoyl-CoA (C22:5CoA, n-3) + 3 H2O + 4 NADP+  (cytoplasm)

16. fatty acyl-CoA desaturase (C22:5CoA, n3 -> C22:6CoA, n3)
   docosapentaenoyl-CoA (C22:5CoA, n-3) + H+ + NADPH + O2 => docosahexaenoyl-CoA (C22:6CoA, n-3) + 2 H2O + NADP+  (cytoplasm)

17. fatty-acid--CoA ligase (docosapentaenoate, C22:5 n-3)
   ATP + CoA + docosapentaenoate (C22:5, n-3) <=> AMP + docosapentaenoyl-CoA (C22:5CoA, n-3) + Diphosphate  (cytoplasm)
   Genes: NM_001995.2 or NM_203372.1 or NM_203380.1 or NM_015256.2 or NM_004457.3 or NM_004458.1 or NM_022977.1 or NM_203379.1 or NM_016234.3 or NM_001009185.1

18. fatty-acid--CoA ligase (eicosadienoate, C20:2 n-6), hepatocyte
   ATP + CoA + eicosadienoate (C20:2, n-6) <=> AMP + eicosadienoyl-CoA (C20:2CoA, n-6) + Diphosphate  (cytoplasm)
   Genes: NM_001995.2 or NM_203372.1 or NM_203379.1 or NM_004458.1 or NM_203380.1 or NM_004457.3 or NM_022977.1 or NM_016234.3

19. fatty-acid--CoA ligase (docosenoate, C22:1 n-9)
   ATP + CoA + docosenoate (C22:1, n-9) <=> AMP + docosenoyl-CoA (C22:1CoA, n-9) + Diphosphate  (cytoplasm)
   Genes: NM_004458.1 or NM_203380.1 or NM_001995.2 or NM_004457.3 or NM_022977.1 or NM_016234.3 or NM_203372.1 or NM_203379.1

Genes: NM_004845.3, NM_005017.2, NM_004265.2, NM_021727.3, NM_013402.3, NM_001995.2, NM_203372.1, NM_203379.1, NM_015256.2, NM_004457.3, NM_004458.1, NM_022977.1, NM_203380.1, NM_016234.3, NM_001009185.1